The pathway of tenofovir (TFV) transport in proximal tubular epithelium cells (, , )
Tenofovir Disoproxil Fumarate Is a New Substrate of ATP-Binding Cassette Subfamily C Member 11. Wisith Tun-Yhong, et al. Antimicrob Agents Chemother. 2017 Apr;61(4):e01725-16. PMC5365707, F2

The pathway of tenofovir (TFV) transport in proximal tubular epithelium cells (, , ). Approximately, 20 to 30% of tenofovir is actively transported into renal proximal tubular cells by the organic anion transporters hOAT1 and, to lesser extent, hOAT3 (, ) at the basolateral membrane. Subsequently, the drug is secreted by ABCC4 (MRP4), ABCC10 (MRP7) (, , ), and ABCC11 (MRP8) (this study).
